Organism: Homo sapiens
Source: DisGeNet, disease

Members (7):
1. DNAJC13, EIF4G1, GBA1, GIGYF2, LRRK2, SNCA, VPS35

Category: Autosomal dominant late onset Parkinson disease